Post-translational modifications controlling various infectious cycle steps of Legionella pneumophila
Post-translational modifications are key players of the Legionella pneumophila infection strategy. Céline Michard, et al. Front Microbiol. 2015;6:87. PMC4322725, F2

Post-translational modifications controlling various infectious cycle steps of Legionella pneumophila. Immediatly after uptake of the bacteria, L. pneumophila secretes a high number of Dot/Icm effectors into the host cell cytosol. (1) L. pneumophila exploits the host prenylation apparatus to alkylate some of these effectors and target them to the LCV surface. The effector LubX is able to ubiquitinate some effectors thus addressing them to proteasomal degradation and controlling their temporal presence on the LCV during infection. (2) Four Dot/Icm effectors reversibly AMPylate and phosphocholinate the host Rab1 small GTPase, thus controlling its activity to promote ER recruitment on the LCV, a prerequisite feature to make the phagosome a replicative niche. SidC and its paralog SdcA monoubiquitinate Rab1 and catalyze polyubiquitin chains formation necessary for ER recruitment on the LCV. (3) The Dot/Icm effector AnkB functions as a platform for the docking of polyubiquitinated proteins to the LCV membrane, thus promoting proteasome-mediated generation of free amino acids essential as energy and carbon sources for L. pneumophila intracellular proliferation. (4) The Dot/Icm effector LegK1 phosphorylates IκB thus mimicking the host IKKs, and triggering the activation of the NF-κB pathway and the transcription of NF-κB dependent genes. (5) The Dot/Icm effector LegAS4/RomA trigger the methylation of the histone H3, thus inducing epigenetic changes and subsequent transcriptional control of host genes. (6) Several Dot/Icm effectors exhibits glycosidase activity toward eEF1A, thus inhibiting the host cell translation.

Candidate Homo sapiens genes, from OCR of the figure and alias matching: RAB7A, LAMP1, RAB5A
